# Deoxyguanosine
Organism: Homo sapiens

Receptors in cell-cell communication lists:
- SLC29A2 (Equilibrative nucleoside transporter 2): listed by MEBOCOST; metabolite transporter